# Cysteine--tRNA ligase, cytoplasmic (CARS, UniProt P49589)

Organism: Homo sapiens
Cofactors: Zinc (II) ion
EC: 6.1.1.16

## Reactions catalysed
Adenosine triphosphate + L-Cysteine + tRNA(Cys) => Adenosine monophosphate + Pyrophosphate + L-Cysteinyl-tRNA(Cys)